OptFlux repository model iAbaylyiV4: methylerythritol phosphate pathway I
Organism: Acinetobacter baylyi ADP1
5 reactions and 4 genes.
The model file names no subsystems; reactions are grouped by the subsystem or pathway that their identifiers have in BiGG, VMH, KEGG or MetaCyc, so a group may be only a fragment of its pathway.

1. 2c-methyl-d-erythritol 2,4-cyclodiphosphate synthase
   4-diphosphocytidyl-2-c-methylerythritol 2-phosphate → cmp + 2-c-methyl-d-erythritol-2,4-cyclodiphosphate  (cytosol)
   Genes: ispF [ACIAD1996]

2. 1-hydroxy-2-methyl-2-(e)-butenyl 4-diphosphate reductase (dmpp)
   h+ + nadh + 1-hydroxy-2-methyl-2-(e)-butenyl 4-diphosphate ⇌ nad + h2o + dimethylallyl-pyrophosphate  (cytosol)
   Genes: ispH [ACIAD3322]

3. 1-deoxy-d-xylulose 5-phosphate synthase
   pyruvate + glyceraldehyde-3-phosphate → 1-deoxy-d-xylulose 5-phosphate + co2  (cytosol)
   Genes: dxs [ACIAD3247]

4. 1-deoxy-d-xylulose reductoisomerase
   nadp + 2-c-methyl-d-erythritol-4-phosphate ⇌ 1-deoxy-d-xylulose 5-phosphate + nadph  (cytosol)
   Genes: ispC [ACIAD1376]

5. 1-hydroxy-2-methyl-2-(e)-butenyl 4-diphosphate reductase (ipdp)
   nadh + 1-hydroxy-2-methyl-2-(e)-butenyl 4-diphosphate ⇌ nad + h2o + delta3-isopentenyl-pp  (cytosol)
   Genes: ispH [ACIAD3322]